tetra-methyl octacosanoate (cpd16038) in ModelSEED biochemistry

formula C32H63O2, charge -1, mass 479.0

BiGG tamocta

Formed in:
- 2 NADPH + 3 H+ + D-methylmalonyl-CoA + tri-methyl hexacosanoate <=> H2O + 2 NADP + CoA + CO2 + tetra-methyl octacosanoate (rxn10738)
Consumed in:
- 2 H+ + phenolphtiocerol + 2 tetra-methyl octacosanoate <=> 2 H2O + phenol phthiocerol dimycocerosate (Mtb) (rxn10716)
- 2 H+ + phthiocerol A + 2 tetra-methyl octacosanoate <=> 2 H2O + phthiocerol dimycocerosate A (Mtb) (rxn10756)